# acyl homoserine lactone synthase
KEGG ortholog K20249
Symbol: raiI
EC: 2.3.1.184

[Reactions catalysed]
Acyl-[acyl-carrier protein] + S-Adenosyl-L-methionine <=> Acyl-carrier protein + 5'-Methylthioadenosine + N-Acyl-L-homoserine lactone (R08940)

[Pathways]
Cysteine and methionine metabolism (map00270)
Metabolic pathways (map01100)
Quorum sensing (map02024)

[Functional classification]
Enzymes > 2. Transferases > 2.3  Acyltransferases > 2.3.1  Transferring groups other than aminoacyl groups > 2.3.1.184  acyl-homoserine-lactone synthase

[Cross-references]
COG: COG3916
GO: 0061579

[References]
Rosemeyer V et al. luxI- and luxR-homologous genes of Rhizobium etli CNPAF512 contribute to synthesis of autoinducer molecules and nodulation of Phaseolus vulgaris. J Bacteriol 180:815-21 (1998) PMID:9473034
